Relations of Homo sapiens SUMF1 in Comparative Toxicogenomics Database, through Pathway Commons
This database curates links between chemicals and genes. Its gene-to-gene pairs are inferred by rule, often only because both genes are linked to the same chemical, so the cited papers may not show a direct effect.

SUMF1 has its expression controlled by INS [PMID 28628672]; NOG [PMID 27188386].
SUMF1 is affected by 17beta-estradiol [PMID 31614463]; 2,3,7,8-tetrachlorodibenzodioxine [PMID 21570461, 22574217]; 2-palmitoylglycerol [PMID 37199045]; 3-isobutyl-1-methyl-7H-xanthine [PMID 28628672]; 4,4'-sulfonyldiphenol [PMID 34186270]; CGP 52608 [PMID 28238834]; N(alpha)-methyl-L-tryptophan [PMID 31054353]; Vincristine [PMID 23649840]; all-trans-retinoic acid [PMID 33167477]; aristolochic acid A [PMID 33212167]; benzo[a]pyrene [PMID 26238291, 27901495]; bisphenol A [PMID 28628672, 31601247]; bisphenol F [PMID 28628672]; cadmium atom [PMID 35301059]; copper(II) sulfate [PMID 19549813]; cyclosporin A [PMID 20106945, 25562108]; dexamethasone [PMID 28628672]; dorsomorphin [PMID 27188386]; formaldehyde [PMID 23649840]; hydrogen peroxide [PMID 18951874]; indometacin [PMID 28628672]; ivermectin [PMID 32959892]; leflunomide [PMID 28988120]; lithium chloride [PMID 23527032]; menadione [PMID 20044591].
SUMF1 is affected by methylmercury chloride [PMID 28001369]; ozone [PMID 35430440]; phenobarbital [PMID 19159669]; sunitinib [PMID 31533062]; temozolomide [PMID 31758290]; valproic acid [PMID 23179753, 24935251, 25064622, 25192806, 25979313, 26272509 and 1 more].
SUMF1 is in a complex with RORA.